Pathway: ULCERATIVE_COLITIS_IBD (part 3 of 3)
Organism: Homo sapiens
SIGNOR pathway: SIGNOR-ULCERATIVE_COLITIS_IBD

Causal relations, from stimulus to outcome:
1. RPS6KA5 acts, with unknown effect, on RPS6KA5 by phosphorylation at Ser752 (KMKKTSTsTETRSSS), Ser750 (RRKMKKTsTSTETRS), Ser758 (TSTETRSsSSESSHS).
  Evidence (PMID 15568999; Homo sapiens): Msk1 can autophosphorylate on at least six sites: ser-212, ser-376, ser-381, ser-750, ser-752 and ser-758. ser-750, ser-752 and ser-758 are phosphorylated by the n-terminal kinase domain;however, their function is not known.
2. TNF (Tumor necrosis factor) increases the expression of RIPK2 by transcriptional regulation (indirect).
  Evidence (PMID 18647246; Homo sapiens): NOD2, toll-like receptor 4 (TLR4) and the adapter protein receptor-interacting protein 2 (RIP2) are induced by tumor-necrosis factor-alpha (TNF-alpha) and interferon-gamma (IFN-gamma) in the bronchial epithelial cell line BEAS-2B.
3. TNF up-regulates the activity of NfKb-p65/p50 (complex) (indirect).
  Evidence (PMID 8530143; Homo sapiens): Data from our laboratory demonstrate that the TNF signal transduction pathway-mediating NF-kappa B activation involves two phospholipases, a phosphatidylcholine-specific phospholipase C (PC-PLC) and an endosomal acidic sphingomyelinase (aSMase). The aSMase activation by TNF is secondary to the generation of 1,2-diacylglycerol (DAG) produced by a TNF-responsive PC-PLC. SMase and its product ceramide induce degradation of the NF-kappa B inhibitor I kappa B as well as NF-kappa B activation.
4. TNF up-regulates the activity of MAPK14 (indirect).
  Evidence (PMID 16813528; Homo sapiens): These observations suggest that tnf-alpha activates p38 map kinase during the inflammatory response at the injured growth plate, and tnf-alpha-p38 signaling seems to be required for marrow mesenchymal cell proliferation and migration at the growth plate injury site and in cell culture.
5. TNF increases the expression of IL6 by transcriptional regulation (indirect).
  Evidence (PMID 32446778; Homo sapiens; doi: 10.1016/j.cytogfr.2020.05.003): Interleukin-6 (IL-6) deserves a more extensive discussion in view of its involvement in the coronavirus-induced cytokine storm. The production of this cytokine is increased by IL-1β and tumor necrosis factor (TNF- α)
6. TNF increases the expression of NOD2 by transcriptional regulation (indirect).
  Evidence (PMID 18647246; Homo sapiens): NOD2, toll-like receptor 4 (TLR4) and the adapter protein receptor-interacting protein 2 (RIP2) are induced by tumor-necrosis factor-alpha (TNF-alpha) and interferon-gamma (IFN-gamma) in the bronchial epithelial cell line BEAS-2B.
7. TNF up-regulates AKT1 (indirect).
  Evidence (PMID 11287630; Homo sapiens): Tumor necrosis factor (tnf) inhibited insulin-promoted tyrosine phosphorylation of irs-1 and activated the akt/protein kinase b serine-threonine kinase, a downstream target for phosphatidylinositol 3-kinase
8. IL1B (Interleukin-1 beta) up-regulates the activity of STAT3 (indirect).
  Evidence (PMID 32454942; Homo sapiens, helper T-lymphocyte): IL-1β, an inflammatory cytokine primarily expressed in activated macrophages, monocytes, and microglia, significantly contributes to MS development. IL-1β promotes differentiation of T cells into Th17 cells via the STAT3 pathway and thereby promotes and aggravates the inflammatory environment in the CNS
9. IL1B increases the expression of IL6 by transcriptional regulation (indirect).
  Evidence (PMID 32446778; Homo sapiens; doi: 10.1016/j.cytogfr.2020.05.003): Interleukin-6 (IL-6) deserves a more extensive discussion in view of its involvement in the coronavirus-induced cytokine storm. The production of this cytokine is increased by IL-1β and tumor necrosis factor (TNF- α)
10. IL1B up-regulates the activity of IL1R1 by binding.
  Evidence (PMID 24166242; Homo sapiens, macrophage): Pro-IL-1beta, mIL-1beta and mIL-beta all bind to IL-1RI, which recruits the IL-1 receptor accessory protein (IL-1RAcP) as a co-receptor.
11. IL1B up-regulates IL1R1 by binding.
  Evidence (PMID 9625767; Homo sapiens, skin): Il-1 binding to its receptor triggers a cascade of signaling events, including activation of the stress-activated mitogen-activated protein (map) kinases, c-jun nh2-terminal kinase (jnk) and p38 map kinase, as well as transcription factor nuclear factor kappab (nf-kappab).
12. IL4 (Interleukin-4) up-regulates the activity of IL4R by binding.
  Evidence (PMID 18852293; Homo sapiens, macrophage): IL-4 signals through the type I (IL-4Ralpha/common gamma-chain [gammac]) and the type II (IL-4Ralpha/-13Ralpha1) IL-4 receptors, whereas IL-13 utilizes only the type II receptor.
13. IL4 up-regulates IL4R by binding.
  Evidence (PMID 10219247; in vitro): Nterleukin-4 (il-4) is a principal regulatory cytokine during an immune response and a crucial determinant for allergy and asthma. Il-4 binds with high affinity and specificity to the ectodomain of the il-4 receptor alpha chain (il4-bp).
  Evidence (PMID 12704343; Homo sapiens): IL-4R Is a 140-kd protein that binds il-4 with high affinity
14. IL6 (Interleukin-6) up-regulates the activity of IL6R by binding.
  Evidence (PMID 18923185; Homo sapiens): IL-6 and IL-11 are the only members of the family that signal via the induction of a gp130 homodimer after binding their specific -receptors, IL-6R and IL-11R. When IL-6 binds to the homodimerized IL-6Rα/gp130Rβ, it results in a signaling cascade that is initiated by the autophoshorylation and activation of JAK.
15. IL6 up-regulates the activity of STAT3 (indirect).
  Evidence (PMID 23869758; Rattus norvegicus, skeletal muscle): IL-6 induced dose-dependent increase in satellite cell proliferation by activating the JAK2/STAT3/cyclin D1 pathway.Treatment with 1 ng/ml IL-6 for 3 h significantly increased p-STAT3+/MyoD+ cell numbers by 44% compared to control media only .
16. IL6 up-regulates IL6R by binding.
  Evidence (PMID 23663276; Homo sapiens, muscle, skeletal muscle): In classical il-6 signaling, the cytokine first binds to the membrane-bound il-6 receptor (il-6r;cd126) that is induced to associate with a homodimer of gp130 which then transmits the intracellular signal.
  Evidence (PMID 8676083; Homo sapiens, neuron, brain): We first observed that cultured mouse embryonic dorsal root ganglia exhibited dramatic neurite extension by simultaneous addition of il-6 and soluble il-6r (sil-6r), a complex that is known to interact with and activate a signal transducing receptor component, gp130
  Evidence (PMID 15895091; Homo sapiens): We show that the augmentation of the il6 signal by recombinant il6 receptors (ril6r) delivery allows the functional recovery of phagocytes in a peritonitis mouse model.
17. IL1R1 (Interleukin-1 receptor type 1) up-regulates the activity of MYD88 by binding.
  Evidence (PMID 10217414; Homo sapiens, EL-4 cell): Interleukin-1 (il-1) stimulates the association of the il-1 receptor-associated protein kinase (irak) with the heterodimer of il-iri and il-iracp via the adapter protein myd88.
18. IL1R1 up-regulates the activity of IRAK1 (indirect).
  Evidence (PMID 14625308; Homo sapiens, HEK-293 cell): Formation of the signaling il-1 receptor complex results in the activation and hyperphosphorylation of irak-1.
19. IL1R1 up-regulates the activity of NfKb-p65/p50 (complex) (indirect).
  Evidence (PMID 9625767; Homo sapiens): Il-1 binding to its receptor triggers a cascade of signaling events, including activation of the stress-activated mitogen-activated protein (map) kinases, c-jun nh2-terminal kinase (jnk) and p38 map kinase, as well as transcription factor nuclear factor kappab (nf-kappab)
20. IL1R1 up-regulates the activity of MAPK8 by phosphorylation.
  Evidence (PMID 9625767; Homo sapiens, macrophage): Il-1 binding to its receptor triggers a cascade of signaling events, including activation of the stress-activated mitogen-activated protein (map) kinases, c-jun nh2-terminal kinase (jnk) and p38 map kinase, as well as transcription factor nuclear factor kappab (nf-kappab
21. NFKB1 increases the expression of BIRC3 by transcriptional regulation (indirect).
  Evidence (PMID 9733516; Homo sapiens): Thus, our data indicate that nf-kb controls the expression of traf1 and traf2 and c-iap1 and c-iap2
22. NFKB1 increases the expression of hsa-miR-146a (microRNA) by post transcriptional regulation.
  Evidence (PMID 23647548; Homo sapiens, MDA-MB-231 cell): These data suggest that TRAIL induces miR-146a expression in an NF-κB-dependent manner in MDA-MB-231 breast cancer cells.
23. NFKBIA (NF-kappa-B inhibitor alpha) down-regulates the activity of NfKb-p65/p50 (complex) by binding.
  Evidence (PMID 9914500; Homo sapiens): In nonstimulated cells, nf-kappab is present in the cytosol where it is complexed to its inhibitor ikappab however, we found that only one of the activities, namely the ikk1/2 complex, exists as a pre-assembled kinase-substrate complex in which the ikks are directly or indirectly associated with several nf-kappab-related and ikappab-related proteins: rela, relb, crel, p100, p105, ikappa balpha, ikappa bbeta and ikappa bepsilon.
  Evidence (PMID 1340770; Homo sapiens): Nf-kappa b is an inducible transcription factor comprised of a 50-kd (p50) and a 65-kd (p65) subunit. Induction of nf-kappa b activity, which is a critical event in many signal transduction pathways, involves release from a cytoplasmic inhibitory protein, i kappa b, followed by translocation of the active transcription factor complex into the nucleus. we demonstrate by in vitro and in vivo methods that the recently cloned i kappa b/mad-3 interacts with both the p50 and p65 subunits of nf-kappa b
24. NFKBIA down-regulates the activity of NFKB1 by binding; target in NfKb-p65/p50.
  Evidence (PMID 1340770; Homo sapiens): Nf-kappa b is an inducible transcription factor comprised of a 50-kd (p50) and a 65-kd (p65) subunit. Induction of nf-kappa b activity, which is a critical event in many signal transduction pathways, involves release from a cytoplasmic inhibitory protein, i kappa b, followed by translocation of the active transcription factor complex into the nucleus. we demonstrate by in vitro and in vivo methods that the recently cloned i kappa b/mad-3 interacts with both the p50 and p65 subunits of nf-kappa b
25. PTGS2 (Prostaglandin G/H synthase 2) up-regulates IL4.
  Evidence (PMID 22225874; Homo sapiens): Cox2 Is a Direct Srf Target Gene and Controls Il4 Expression
26. STAT5A (Signal transducer and activator of transcription 5A) increases the expression of miR-155 (microRNA) by transcriptional regulation (indirect).
  Evidence (PMID 23132946; Homo sapiens): We then showed that ectopic expression of MLL fusion genes in both human and mouse normal hematopoietic stem/progenitor cells could significantly down-regulate endogenous expression of miR-495 and that the depletion of MLL fusions resulted in the up-regulation of miR-495. Thus, our data suggest that there is an MLL-fusion–mediated negative regulation of the production of miR-495 in hematopoietic cells.
27. STAT5A up-regulates FOXP3.
  Evidence (PMID 18270368; Homo sapiens): We demonstrate that the signal transducer and activator of transcription 5 (STAT5)-signaling cytokines, IL-2, IL-15 and to a lesser extent IL-7, induce FOXP3 up-regulation in vitro in activated human Teff cell
28. MAP2K4 (Dual specificity mitogen-activated protein kinase kinase 4) up-regulates the activity of MAPK14 by phosphorylation at Thr180 (RHTDDEMtGYVATRW).
  Evidence (PMID 7839144; Homo sapiens): Two human MAP kinase kinases (MKK3 and MKK4) were cloned that phosphorylate and activate p38 MAP kinase.
  Evidence (PMID 7535770; Homo sapiens): Recently, two MAP kinase kinases (MKK3 and MKK4) that activate p38 MAP kinase have been identified. The mechanism of p38 activation is mediated by dual phosphorylation on Thr-180 and Tyr-182
29. MAP2K4 up-regulates the activity of MAP2K4 by phosphorylation at Thr261 (LVDSIAKtRDAGCRP), Ser257 (ISGQLVDsIAKTRDA).
  Evidence (PMID 9162092; in vitro): Ser221 and, to a lesser extent, Thr225 in MKK4 as necessary sites for basal and MEKK-induced autophosphorylation and activation of MKK4.
30. MAP2K4 up-regulates the activity of MAPK8 by phosphorylation at Tyr185 (TSFMMTPyVVTRYYR), Thr183 (AGTSFMMtPYVVTRY).
  Evidence (PMID 11062067; in vitro): Stress-activated protein kinase 1 (SAPK1), also called c-Jun N-terminal kinase (JNK), becomes activated in vivo in response to pro-inflammatory cytokines or cellular stresses. Its full activation requires the phosphorylation of a threonine and a tyrosine residue in a Thr-Pro-Tyr motif, which can be catalysed by the protein kinases mitogen-activated protein kinase kinase (MKK)4 and MKK7. Here we report that MKK4 shows a striking preference for the tyrosine residue (Tyr-185), and MKK7 a striking preference for the threonine residue (Thr-183) in three SAPK1/JNK1 isoforms tested (JNK1 alpha 1, JNK2 alpha 2 and JNK3 alpha 1).
  Evidence (PMID 9724739; Homo sapiens, HEK-293 cell): MKK4/7, in turn, phosphorylates JNK on residues 183 and 185 (17 –20). Activated JNK phosphorylates its substrates, c-Jun, ATF2, ELK1, and p53
31. MAP2K3 (Dual specificity mitogen-activated protein kinase kinase 3) up-regulates the activity of MAPK14 by phosphorylation at Tyr182 (TDDEMTGyVATRWYR), Thr180 (RHTDDEMtGYVATRW).
  Evidence (PMID 8622669; Homo sapiens): Mkk3 is a protein kinase that phosphorylates and activates p38 map kinase but does not phosphorylate the related jnk or erk map kinases.
  Evidence (PMID 7839144; Chlorocebus aethiops): Two human MAP kinase kinases (MKK3 and MKK4) were cloned that phosphorylate and activate p38 MAP kinase.
  Evidence (PMID 8622669; Homo sapiens): Mkk3 is a protein kinase that phosphorylates and activates p38 map kinase but does not phosphorylate the related jnk or erk map kinases. MKK3 is therefore a specific activator of p38 MAP kinase that is independent of the JNK and ERK signaling pathways.
  Evidence (PMID 7535770; Homo sapiens, neutrophil, macrophage, monocyte): Recently, two map kinase kinases (mkk3 and mkk4) that activate p38 map kinase have been identified. the mechanism of p38 activation is mediated by dual phosphorylation on thr-180 and tyr-182.
32. BIRC3 (Baculoviral IAP repeat-containing protein 3) up-regulates the activity of RIPK2 by polyubiquitination.
  Evidence (PMID 21931591; Homo sapiens, HEK-293 cell): CIAP1/2 are direct E3 ligases conjugating diverse types of ubiquitin chains to receptor interacting proteins kinases 1 to 4 (RIP1-4).Together, our results demonstrate that depleting cIAP1/2 inhibits RIP1-4 mediated NF-kB activation without affecting RIP auto-phosphorylation.
33. BIRC3 down-regulates the activity of BIRC3 by ubiquitination.
  Evidence (PMID 14960576; Homo sapiens, HeLa cell): Ciap1 and ciap2 undergo autoubiquitination and degradation upon binding to the iap antagonist second mitochondrial activator of caspases (smac)/direct iap-binding protein with low pi (diablo), which is released from the mitochondria.
34. TAB1 (TGF-beta-activated kinase 1 and MAP3K7-binding protein 1) up-regulates the activity of MAPK14 by binding.
  Evidence (PMID 16407200; Rattus norvegicus, cardiomyocyte cell line): In contrast to MKK3-induced p38 kinase downstream effects, TAB-1-induced p38 kinase activation does not induce expression of pro-inflammatory genes, cardiac marker gene expression, or changes in cellular morphology. Rather, TAB-1 binds to p38 and prevents p38 nuclear localization.
  Evidence (PMID 11847341; Homo sapiens): Here, we report an unexpected activation mechanism for p38alpha MAPK that does not involve the prototypic kinase cascade. Rather it depends on interaction of p38alpha with TAB1 [transforming growth factor-beta-activated protein kinase 1 (TAK1)-binding protein 1] leading to autophosphorylation and activation of p38alpha.
35. TAB1 up-regulates the activity of MAP3K7 by binding.
  Evidence (PMID 17299140; Homo sapiens): The yeast two-hybrid system has now revealed two human proteins, termed tab1 and tab2 (for tak1 binding protein), that interact with tak1. Overproduction of tab1 enhanced activity of the plasminogen activator inhibitor 1 gene promoter, which is regulated by tgf-beta, and increased the kinase activity of tak1. Tab1 activates the kinase activity of tak1 by directly binding to its catalytic domain. Tab1 overexpression increase the kinase activity of tak1 in mammalian cells.
  Evidence (PMID 8638164; Homo sapiens): The yeast two-hybrid system has now revealed two human proteins, termed tab1 and tab2 (for tak1 binding protein), that interact with tak1. Overproduction of tab1 enhanced activity of the plasminogen activator inhibitor 1 gene promoter, which is regulated by tgf-beta, and increased the kinase activity of tak1. Tab1 activates the kinase activity of tak1 by directly binding to its catalytic domain. Tab1 overexpression increase the kinase activity of tak1 in mammalian cells.
36. PELI3 (E3 ubiquitin-protein ligase pellino homolog 3) up-regulates the activity of RIPK2 by ubiquitination.
  Evidence (PMID 23892723; Homo sapiens, intestinal epithelial cell): Pellino3 directly bound to the kinase RIP2 and catalyzed its ubiquitination
37. PELI3 up-regulates IRAK1 by ubiquitination.
  Evidence (PMID 17997719; Homo sapiens): These studies suggest that pellino isoforms may be the e3 ubiquitin ligases that mediate the il-1-stimulated formation of k63-pub-irak1 in cells, which may contribute to the activation of ikkbeta and the transcription factor nf-kappab, as well as other pathways dependent on irak1/4.
38. PELI3 down-regulates the quantity of TRAF6 by ubiquitination.
  Evidence (PMID 25526310; Homo sapiens): Finally, we used coexpression studies to directly demonstrate that Pellino3 inhibits the ability of wild-type TRAF6 to stabilize HIF-1alpha but not the stabilizing effects of the K124A TRAF6 mutant that is resistant to ubiquitination. In the present study, Pellino3 ubiquitinates TRAF6 with lysine 63-linked polyubiquitin chains to block the interaction of TRAF6 with HIF-1α.
39. PELI3 down-regulates the activity of IRF4 by ubiquitination at Lys48 (LVWENEEkSIFRIPW).
  Evidence (PMID 37341064; Homo sapiens, HEK-293-TrkB cell): Peli3 induces the degradation of IRF4 through K48‐mediated ubiquitination  To detect the direct interaction of Peli3 and IRF4, Peli3 and IRF4 DNA constructs were transfected into HEK293 cells.
40. NOD2 (Nucleotide-binding oligomerization domain-containing protein 2) up-regulates NfKb-p65/p50 (complex) (indirect).
  Evidence (PMID 18079694; Homo sapiens): Nod1 and Nod2 stimulation activates NF-kappaB through RICK, a caspase-recruitment domain-containing kinase.
41. NOD2 up-regulates the activity of RIPK2 by binding.
  Evidence (PMID 17355968; Homo sapiens): The function of NOD2 could be to recruit RICK at the plasma membrane to form an active complex able to activate part of the NF-κB pathway. NOD2 induces a membrane recruitment of RICK that is dependent on a CARD-CARD interaction.
42. NOD2 increases the expression of IRF4 by transcriptional regulation (indirect).
  Evidence (PMID 24670424; Homo sapiens, HEK-293T cell): NOD2 activation results in increased interferon regulatory factor 4 (IRF4) expression
43. NOD2 up-regulates the activity of ATG16L1 by binding.
  Evidence (PMID 19898471; Homo sapiens, HeLa cell): By a mechanism independent of the adaptor RIP2 and transcription factor NF-kappaB, Nod1 and Nod2 recruited the autophagy protein ATG16L1 to the plasma membrane at the bacterial entry site. Our results link bacterial sensing by Nod proteins to the induction of autophagy and provide a functional link between Nod2 and ATG16L1, which are encoded by two of the most important genes associated with Crohn's disease.
44. TAB2 (TGF-beta-activated kinase 1 and MAP3K7-binding protein 2) up-regulates the activity of MAP3K7 by binding.
  Evidence (PMID 14670075; Homo sapiens): Our results indicate that two distinct TAK1 complexes are present in cells. One comprises TAK1 complexed with TAB1 and TAB2, and the other TAK1 complexed with TAB1 and TAB3. Both complexes are activated in response to tumour necrosis factor-alpha or interleukin-1 in human epithelial KB cells or bacterial lipopolysaccharide in RAW264.7 macrophages
  Evidence (PMID 14633987; Homo sapiens): These results suggest that TAB2 and TAB3 function redundantly as mediators of TAK1 activation in IL-1 and TNF signal transduction.
  Evidence (PMID 8638164; Homo sapiens): The yeast two-hybrid system has now revealed two human proteins, termed tab1 and tab2 (for tak1 binding protein), that interact with tak1. Overproduction of tab1 enhanced activity of the plasminogen activator inhibitor 1 gene promoter, which is regulated by tgf-beta, and increased the kinase activity of tak1. . These results define tab2 as an adaptor linking tak1 and traf6 and as a mediator of tak1 activation in the il-1 signaling pathway . taken together, these results indicate that polyubiquitination of rip1 mediates the independent recruitment of tab2 and nemo, which in turn recruits tak1 and ikk, respectively, to tnf-r1.
45. TBK1 (Serine/threonine-protein kinase TBK1) up-regulates the activity of NfKb-p65/p50 (complex) by phosphorylation.
  Evidence (PMID 15489227; Homo sapiens): Constitutive and interleukin-1-inducible Phosphorylation of p65 NF-{kappa}B at Serine 536 Is Mediated by Multiple Protein Kinases Including I{kappa}B Kinase (IKK)-{alpha}, IKK{beta}, IKK{epsilon}, TRAF Family Member-Associated (TANK)-binding Kinase 1 (TBK1). Overexpressed ikkepsilon and tbk1 phosphorylate ser-536 in vivo and in vitro.
46. TBK1 destabilizes NFKBIA by phosphorylation at Ser36 (RHDSGLDsMKDEEYE).
  Evidence (PMID 11815618; Homo sapiens): Nuclear factor-kappaB activation depends on phosphorylation and degradation of its inhibitor protein, IkapapB. TBK-1 and IKK-i phosphorylate Ser36 of IkappaBalpha.
47. TBK1 up-regulates IKBKB by binding.
  Evidence (PMID 14743216; Homo sapiens): A physical and functional map of the human tnf-alpha/nf-kappa b signal transduction pathway.
48. TBK1 up-regulates the activity of IKBKB by phosphorylation.
  Evidence (PMID 30791439; Homo sapiens): Only TBK1 phosphorylates and activates IKKβ, functioning additionally as an IKK kinase [ xref ].
49. TBK1 up-regulates the activity of IRF3 by phosphorylation at Ser405 (SHPLSLTsDQYKAYL), Ser396 (NTVDLHIsNSHPLSL), Ser386 (ARVGGASsLENTVDL), Ser398 (VDLHISNsHPLSLTS), Ser402 (ISNSHPLsLTSDQYK), Ser385 (MARVGGAsSLENTVD), Thr404 (NSHPLSLtSDQYKAY).
  Evidence (PMID 18440553; in vitro): Virus-induced phosphoactivation of irf-3, thought to be mediated directly or indirectly by ikk? And/or tbk1 occurs in the c-terminal region of irf-3 at seven ser/thr residues, 385sslentvdlhisnshplslts405 (fig. 1a).Within This region, irf-3 has two phosphorylation sites: site 1 includes ser385 and ser386, whereas site 2 includes ser396, ser398, ser402, ser405, and thr404.
  Evidence (PMID 14679297; Homo sapiens, T-lymphocyte): We show that purified recombinant ikk-epsilon and tbk1 directly phosphorylate the critical serine residues in irf3 allowing its translocation into the nucleus and production of interferon type i.
  Evidence (PMID 24622840; Homo sapiens): STING recruits TBK1 and IKKε and forms the TBK1-IKKε complex via the association with TRAF3. The TBK1 complex induces the phosphorylation, dimerization, and nuclear translocation of IRF3.
50. TBK1 up-regulates AKT1 by phosphorylation at Ser473 (RPHFPQFsYSASGTA).
  Evidence (PMID 21329883; Homo sapiens): Upon mitogen stimulation, triggering of the innate immune response, re-exposure to glucose, or oncogene activation, tbk1 is recruited to the exocyst, where it activates akt. Akt is a direct tbk1 substrate that connects tbk1 to prosurvival signaling.
51. TBK1 up-regulates STAT6 by phosphorylation at Tyr641 (MGKDGRGyVPATIKM), Ser407 (PIQLQALsLPLVVIV).
  Evidence (PMID 22000020; Homo sapiens): We now show that stat6 is required for innate immune signaling in response to virus infection. Viruses or cytoplasmic nucleic acids trigger sting (also named mita/eris) to recruit stat6 to the endoplasmic reticulum, leading to stat6 phosphorylation on ser(407) by tbk1 and tyr(641), independent of jaks. Phosphorylated stat6 then dimerizes and translocates to the nucleus to induce specific target genes responsible for immune cell homing.
52. IKK-complex (complex: IKBKB, CHUK, IKBKG) acts, with unknown effect, on IKBKG by phosphorylation at Ser376 (PPAPAYLsSPLALPS), Ser43 (PAMLHLPsEQGAPET); target in IKK-complex.
  Evidence (PMID 12657630; Homo sapiens): Phosphopeptide-mapping experiments with metabolically radiolabeled cells indicate that ikkbeta phosphorylates human ikkgamma at ser-31, ser-43, and ser-376
  Evidence (PMID 17977820; Homo sapiens): In this study we analyze the ikkbeta-mediated phosphorylation of the ikk-binding domain of nemo. In vitro, ikkbeta phosphorylates three serine residues in the domain of nemo at positions 43, 68, and 85. However, mutational analysis revealed that only the phosphorylation of serine 68 in the center of the ikk-binding domain plays an essential role for the formation and the function of the ikk complex. Thus, ser(68) phosphorylation attenuates the amino-terminal dimerization of nemo as well as the ikkbeta-nemo interaction. I
53. IKK-complex (complex) down-regulates the activity of IKBKG by phosphorylation at Ser68 (LRDAIRQsNQILRER), Ser85 (ELLHFQAsQREEKEF); target in IKK-complex.
  Evidence (PMID 17977820; Homo sapiens): In this study we analyze the ikkbeta-mediated phosphorylation of the ikk-binding domain of nemo. In vitro, ikkbeta phosphorylates three serine residues in the domain of nemo at positions 43, 68, and 85. However, mutational analysis revealed that only the phosphorylation of serine 68 in the center of the ikk-binding domain plays an essential role for the formation and the function of the ikk complex. Thus, ser(68) phosphorylation attenuates the amino-terminal dimerization of nemo as well as the ikkbeta-nemo interaction. I
54. IKK-complex (complex) up-regulates NfKb-p65/p50 (complex) by phosphorylation.
  Evidence (PMID 15489227; Homo sapiens): Chromatographic fractionation of cell extracts allowed the identification of two distinct enzymatic activities phosphorylating ser-536. Peak 1 represents an unknown kinase, whereas peak 2 contained ikkalpha, ikkbeta, ikkepsilon, and tbk1. collectively, our results provide evidence for at least five kinases that converge on ser-536 of p65 and a novel function for this phosphorylation site in the recruitment of components of the basal transcriptional machinery to the interleukin-8 promoter.
  Evidence (PMID 19609947; Homo sapiens, HEK-293 cell): Our data suggest that the stimulation of nfkb by akt is dependent on the phosphorylation of p65 at s534, mediated by ikk (ikb kinase) alfa and beta.
55. IKK-complex (complex) down-regulates NFKBIA by phosphorylation at Ser32 (LLDDRHDsGLDSMKD), Ser36 (RHDSGLDsMKDEEYE).
  Evidence (PMID 9346241; Homo sapiens): We described the purification of a 900 kda protein kinase complex, the ikb kinase (ikk), that phosphorylates ikbalfa and ikbbeta at the sites that mediate their ubiquitination and degradation
  Evidence (PMID 21232017; Homo sapiens): Tak1 become activated and then phosphorilates and activates ikk2 which in turn now phosphorylates ikba, marking it for k48-ubiquitination and proteasomal degradation
56. IKK-complex (complex) down-regulates IKK-complex (complex) by phosphorylation.
  Evidence (PMID 10195894; Homo sapiens): Once activated, ikkbeta autophosphorylated at a carboxyl-terminal serine cluster. Such phosphorylation decreased ikk activity and may prevent prolonged activation of the inflammatory response
57. IKK-complex (complex) destabilizes NFKBIA by phosphorylation at Ser36 (RHDSGLDsMKDEEYE).
  Evidence (PMID 9346241; Homo sapiens, HeLa cell): We described the purification of a 900 kda protein kinase complex, the ikb kinase (ikk), that phosphorylates ikbalfa and ikbbeta at the sites that mediate their ubiquitination and degradation
58. IL4R (Interleukin-4 receptor subunit alpha) up-regulates the activity of JAK2 by phosphorylation.
  Evidence (PMID 18852293; Homo sapiens, macrophage): Downstream intracellular signaling from the IL-4IL-4Rc complex involves activation of the Jak1 and Jak3 kinases, phosphorylation of the Stat6 transcription factor, and activation of the insulin receptor substrate (IRS)-2 and Dok2-signaling intermediates. IL-13 initially binds to IL-13R1 with intermediate affinity, and then heterodimerizes with IL-4R. The IL-13IL-13R1IL-4R complex activates the Tyk2, Jak2, and Jak1 kinases and Stat6.
59. IL4R up-regulates STAT5A.
  Evidence (PMID 20824124; Homo sapiens): Several cytokine receptors share subchains and targets. For example, the common gamma chain (CGC) is shared by IL2, IL4, IL7, IL9 and IL15 receptors that lead to the activation of STAT5
60. AKT1 (RAC-alpha serine/threonine-protein kinase) down-regulates the activity of IRAK1 by phosphorylation at Thr100 (LRARDIItAWHPPAP).
  Evidence (PMID 11976320; Homo sapiens, HEK-293 cell): CaMKKc and Akt overexpression increases IRAK1 phosphorylation at Thr100, and point mutation of this site abrogates the inhibitory effect of Akt on IRAK1-mediated NF-kappaB activation.
61. AKT1 up-regulates CHUK by phosphorylation at Thr23 (EMRERLGtGGFGNVC); target in IKK-complex.
  Evidence (PMID 19609947; Homo sapiens): Although there are likely to be multiple levels of crosstalk between the pi3k-akt and nf-kb pathways, one mechanism has been attributed to direct phosphorylation of the amino acid residue t23 on ikb kinase alfa (ikkalfa) by akt, thereby leading to activation of this kinase upstream of nf-kb akt mediates ikkalpha phosphorylation at threonine 23 akt transiently associates in vivo with ikk and induces ikk activation. Akt mediates ikkalfa phosphorylation at threonine 23.Akt phosphorylates ikkalpha on t23, and this phosphorylation event is a prerequisite for the phosphorylation of p65 at s534 by ikkalpha and beta
62. AKT1 stabilizes XIAP by phosphorylation at Ser87 (VGRHRKVsPNCRFIN).
  Evidence (PMID 14645242; Homo sapiens, ovary cancer cell): Akt, including akt1 and akt2, interacts with and phosphorylates x-linked inhibitor of apoptosis protein (xiap) at residue serine-87 in vitro and in vivo. Phosphorylation of xiap by akt protects xiap from ubiquitination and degradation in response to cisplatin.
63. AKT1 up-regulates IKK-complex (complex) by phosphorylation.
  Evidence (PMID 19609947; Homo sapiens, thymoma cell): Although there are likely to be multiple levels of crosstalk between the pi3k-akt and nf-kb pathways, one mechanism has been attributed to direct phosphorylation of the amino acid residue t23 on ikb kinase alfa (ikkalfa) by akt, thereby leading to activation of this kinase upstream of nf-kb akt mediates ikkalpha phosphorylation at threonine 23 akt transiently associates in vivo with ikk and induces ikk activation. Akt mediates ikkalfa phosphorylation at threonine 23.Akt phosphorylates ikkalpha on t23, and this phosphorylation event is a prerequisite for the phosphorylation of p65 at s534 by ikkalpha and beta
64. AKT1 down-regulates MAP2K4 by phosphorylation at Ser80 (IERLRTHsIESSGKL).
  Evidence (PMID 11707464; Homo sapiens, HEK-293 cell): Akt phosphorylated sek1 on serine 78.
65. AKT1 up-regulates the activity of AKT1 by phosphorylation at Ser246 (LSRERVFsEDRARFY), Thr72 (TERPRPNtFIIRCLQ).
  Evidence (PMID 16549426; in vitro): Autophosphorylation of Akt on Thr-72 and Ser-246 appeared to require prior phosphorylation of Akt on Thr-308 and Ser-473. Compared with wild-type Akt, Akt/T72A/S246A mutant exhibited markedly reduced basal Akt kinase activity and response to cellular stimulation by insulin-like growth factor-1, and also conferred less cellular resistance to doxorubicin-induced apoptosis.
66. AKT1 up-regulates the quantity of ITCH by phosphorylation at Ser257 (PSRPPRPsRPPPPTP).
  Evidence (PMID 30517763; Homo sapiens, MDA-MB-231 cell): AKT1-mediated phosphorylation of ITCH at Ser257 drives its nuclear translocation
67. STAT6 (Signal transducer and activator of transcription 6) down-regulates the activity of NfKb-p65/p50 (complex) by binding.
  Evidence (PMID 10982806; Homo sapiens, macrophage): STAT6 mediates suppression of STAT1 and NF-kB-dependent transcription by distinct mechanisms. Both processes are dependent upon the STAT6 transactivation domain and may involve sequestration of necessary but different transcriptional coactivator proteins. These two suppressive mechanisms are controlled differentially by the nature of the STAT6 DNA-binding site
68. STAT6 up-regulates GATA3.
  Evidence (PMID 12947222; Homo sapiens): GATA-3 plays a central role in regulating Th1 and Th2 cell differentiation. Upon interleukin (IL)-4 binding to its receptor, GATA-3 is induced through the action of Stat6
69. MAPK8 (Mitogen-activated protein kinase 8) up-regulates the activity of STAT3 by phosphorylation at Ser727 (NTIDLPMsPRTLDSL).
  Evidence (PMID 23255093; Homo sapiens, BEAS-2B cell): Transfection of the cells with sirna specific for jnk1 revealed that jnk silencing reduced serine727 phosphorylation of stat3,
70. MAPK8 up-regulates LRP6 by phosphorylation.
  Evidence (PMID 20974802; Homo sapiens, HEK-293 cell): We show that several proline-directed mitogen-activated protein kinases (mapks), such as p38, erk1/2, and jnk1 are sufficient and required for the phosphorylation of ppps/tp motifs of lrp6. External stimuli, which control the activity of mapks, such as phorbol esters and fibroblast growth factor 2 (fgf2) control the choice of the lrp6-ppps/tp kinase and regulate the amplitude of lrp6 phosphorylation and wnt/beta-catenin-dependent transcription.
71. MAPK8 down-regulates STAT6 by phosphorylation at Ser707 (IPPYQGLsPEESVNV).
  Evidence (PMID 21123173; Homo sapiens): Deactivation of stat6 through serine 707 phosphorylation by jnk.
72. MAPK8 up-regulates IRF3 by phosphorylation at Ser173 (PCPQPLRsPSLDNPT).
  Evidence (PMID 19153595; Homo sapiens): In this study, we show that another kinase, c-jun-nh(2)-terminal kinase (jnk), phosphorylates irf3 on its n-terminal serine 173 residuejnk1 can synergize the action of irf3(5d), but not the s173a-irf3(5d) mutant
73. MAPK8 up-regulates the activity of AKT1 by phosphorylation at Thr450 (TAQMITItPPDQDDS).
  Evidence (PMID 16306447; Rattus norvegicus, cardiomyocyte cell line): We report that JNKs are necessary for the reactivation of Akt after ischemic injury. We identified Thr450 of Akt as a residue that is phosphorylated by JNKs, and the phosphorylation status of Thr450 regulates reactivation of Akt after hypoxia, apparently by priming Akt for subsequent phosphorylation by 3-phosphoinositide-dependent protein kinase.
74. MAPK8 up-regulates the activity of ITCH by phosphorylation at Ser240 (RRVSGNNsPSLSNGG), Thr263 (PSRPPPPtPRRPASV), Ser273 (RPASVNGsPSATSES).
  Evidence (PMID 16446428; Homo sapiens, HEK-293 cell): Itch undergoes JNK1-mediated phosphorylation that greatly enhances its enzymatic activity. To investigate how phosphorylation activates an E3 Ub ligase we have identified the JNK1 phosphorylation sites within Itch as S199, S232, and T222
  Evidence (PMID 16469705; Mus musculus, hepatocyte): This is not due to direct c-FLIP phosphorylation but depends on JNK-mediated phosphorylation and activation of the E3 ubiquitin ligase Itch,
  Evidence (PMID 15358865; Mus musculus, helper T-lymphocyte): Activation of the Jun amino-terminal kinase (JNK) mitogen-activated protein kinase cascade after T cell stimulation accelerated degradation of c-Jun and JunB through phosphorylation-dependent activation of the E3 ligase Itch.
75. MAPK8 up-regulates ITCH by phosphorylation.
  Evidence (PMID 16469705; Homo sapiens): Here we show that tnfalpha-mediated jnk activation accelerates turnover of the nf-kappab-induced antiapoptotic protein c-flip, an inhibitor of caspase-8. This is not due to direct c-flip phosphorylation but depends on jnk-mediated phosphorylation and activation of the e3 ubiquitin ligase itch, which specifically ubiquitinates c-flip and induces its proteasomal degradation.
76. IRF3 (Interferon regulatory factor 3) increases the expression of IL6 by transcriptional regulation.
  Evidence (PMID 27337441; Mus musculus, macrophage): Recent reports show that in mice the microbiome, comprising commensal microorganisms that colonize body surfaces, promotes a partial and low-grade M1-like phenotype in macrophages throughout the body, including those in lymphoid organs (119, 120). This M1-like priming of macrophages induces chromatin remodeling with increased H3K4me3 marks at Ifnb, Il6, and Tnf promoters, which is associated with increased binding of NF-κB p65, IRF3, and Pol II upon cell stimulation
77. IRF4 (Interferon regulatory factor 4) down-regulates the activity of RIPK2 by binding.
  Evidence (PMID 24670424; Homo sapiens, HEK-293T cell): These studies demonstrate that inhibition of RICK (RIPK2) polyubiquitination by IRF4 involves polyubiquitination of the kinase domain of RICK and this inhibition is facilitated by binding of IRF4 to the kinase and/or intermediate domains of RICK.
78. IRF4 increases the expression of IL4 by transcriptional regulation (indirect).
  Evidence (PMID 11956291; Homo sapiens, T-lymphocyte): IRF4 synergizes with NFATc2 and the IL-4-inducing transcription factor, c-maf, to augment IL-4 promoter activity as well as to elicit significant levels of endogenous IL-4 production
79. ATG16L1 (Autophagy-related protein 16-1) down-regulates the activity of RIPK2 by binding.
  Evidence (PMID 33935757; Homo sapiens, epithelial stem cell): In human monocyte-derived dendritic cells, NOD2 activation by MDP induced physical interaction between ATG16L1 and RIPK2 and negatively regulated NF-κB activation. It is important to note that ATG16L1 acts synergistically with IRF4 to inhibit RIPK2 polyubiquitination.
80. ITCH (E3 ubiquitin-protein ligase Itchy homolog) destabilizes EGFR by polyubiquitination.
  Evidence (PMID 12226085; Chlorocebus aethiops, COS-1 cell): In summary, we have shown that CBLC and AIP4 can interact and that these two E3 ligases could contribute to down-regulate EGFR signaling by ubiquitination.
81. ITCH up-regulates the activity of RIPK2 by binding.
  Evidence (PMID 40185717; Homo sapiens, HCT-116 cell): ITCH preferentially binds to RIPK2, promoting its K63-linked ubiquitination while simultaneously protecting YAP protein levels and maintaining its nuclear localization in CRC cells.

Genes: ADAM17, AKT1, ATG16L1, BIRC3, CCL2, CHUK, CLIP1, EGFR, FOXP3, GATA3, IFNG, IKBKB, IKBKG, IL12A, IL1B, IL1R1, IL4, IL4R, IL6, IL6R, IRAK1, IRF3, IRF4, ITCH, JAK2, LRP6, MAP2K3, MAP2K4, MAP2K7, MAP3K7, MAPK14, MAPK8, MYD88, NFKB1, NFKBIA, NOD2, NOS2, NOTCH2, PELI3, PRKACA, PRKACB, PRKACG, PTGS2, RBCK1, RELA, RHOU, RIPK2, RNF31, RPS6KA5, SLC15A1, SLC15A4, SPRED1, STAT3, STAT5A, STAT6, TAB1, TAB2, TBK1, TGFBR2, TICAM1, TICAM2, TIRAP, TLR2, TLR4, TNF, TRAF6, TRIP6, VCAM1, XIAP, ZNRF4